Target: ERCC6L2
Organism: Homo sapiens
Identifier: Q5T890
Protein name: DNA excision repair protein ERCC-6-like 2

Regulation collected from pathway and interaction resources:
- AR (Androgen receptor) regulates transcription of ERCC6L2 [HTRIdb; PMID 20610535]

Intercellular roles and location: intracellular